SNRNP200: innate immunity interactions
Curated in InnateDB. Organism: Homo sapiens.

Complex of 15 interactors (physical association). anti tag coimmunoprecipitation, epithelial cell, embryonic kidney cell line, PMID 21903422
Complex of 17 interactors (physical association). anti tag coimmunoprecipitation, epithelial cell, embryonic kidney cell line, PMID 21903422
Complex of 18 interactors (physical association). anti tag coimmunoprecipitation, epithelial cell, embryonic kidney cell line, PMID 21903422
EED interacts with SNRNP200 (physical association). anti bait coimmunoprecipitation, epithelial cell, prostate gland, PMID 24457600; affinity chromatography technology, PMID 24457600
EZH2 interacts with SNRNP200 (physical association). anti bait coimmunoprecipitation, epithelial cell, prostate gland, PMID 24457600; affinity chromatography technology, PMID 24457600
ISG15 physically interacts with SNRNP200 (physical interaction). coimmunoprecipitation, epithelial cell, cervical cancer cell line, PMID 16009940
RNF2 interacts with SNRNP200 (physical association). anti bait coimmunoprecipitation, epithelial cell, prostate gland, PMID 24457600; affinity chromatography technology, PMID 24457600
SUZ12 interacts with SNRNP200 (physical association). anti bait coimmunoprecipitation, epithelial cell, prostate gland, PMID 24457600; affinity chromatography technology, PMID 24457600